Target: PPP1R7
Organism: Homo sapiens
Identifier: Q15435
Protein name: Protein phosphatase 1 regulatory subunit 7

Regulation collected from pathway and interaction resources:
1. ATM (Serine-protein kinase ATM) acts on PPP1R7 [SPIKE; PMID 20164059]
2. Signalling regulators without a cited paper, each acts on PPP1R7: PLK1 [PhosphoSite]
3. AR (Androgen receptor) regulates transcription of PPP1R7 [HTRIdb; PMID 20610535]
4. MYC (Myc proto-oncogene protein) induces transcription of PPP1R7 [DoRothEA-A, HTRI, HTRIdb, RegNetwork, TRED, DoRothEA confidence A; PMID 12695333]
5. Phosphorylation at Ser24 by PLK1 [PhosphoSite]
6. Phosphorylation at Ser27 by PLK1 [PhosphoSite]
7. Phosphorylation at Ser44 by PLK1 [PhosphoSite]
8. Phosphorylation at Ser47 by PLK1 [PhosphoSite]
9. Phosphorylation at Thr277 by PLK1 [PhosphoSite]
10. Binding partners, no direction known: PPP1CA [HINT, IntAct; PMID 25593058, 28330616, 31548429, 33961781, 38042495]; PPP1CB [HINT, HuRI, IntAct, Lit-BM-17, SPIKE; PMID 17353931, 26496610, 27880917, 28330616, 23414517, 32296183, 27173435, 17145710]; PPP1CC [HINT, IntAct, Lit-BM-17; PMID 24366813, 28330616, 33961781, 34824462, 37264685, 23414517, 26186194, 27173435]

Intercellular roles and location: intracellular